MNXR142060: Mercaptoethanol:cyanide sulfurtransferase

Reaction: mercaptoethanol + hydrogen cyanide = ethanol + thiocyanate + H(+)
Mass and charge balanced.
Compounds:
- mercaptoethanol (MNXM1093356; chebi:41218), C2H6OS, charge 0, SMILES OCCS
- hydrogen cyanide (MNXM727657; chebi:18407), CHN, charge 0, SMILES [H]C#N
- ethanol (MNXM1108092; chebi:16236), C2H6O, charge 0, SMILES CCO
- thiocyanate (MNXM1363636; chebi:18022), CNS, charge -1, SMILES N#C[S-]
- H(+) (MNXM1; mnx:PROTON), H, charge 1, SMILES [H+]
EC numbers: 2.8.1.2 (3-mercaptopyruvate sulfurtransferase)

The same reaction in each source database:
- ModelSEED rxn03524 (Mercaptoethanol:cyanide sulfurtransferase): HCN + Thioglycol = H+ + Ethanol + Thiocyanate
